Relations of Homo sapiens CCAR2 in Comparative Toxicogenomics Database, through Pathway Commons
This database curates links between chemicals and genes. Its gene-to-gene pairs are inferred by rule, often only because both genes are linked to the same chemical, so the cited papers may not show a direct effect.

CCAR2 has its expression controlled by FGF2 [PMID 37664457].
CCAR2 has its state changed by OGA.
CCAR2 is affected by Aflatoxin B2 alpha [PMID 30157460]; FR900359 [PMID 37730182]; beauvericin [PMID 29203277]; benzo[a]pyrene [PMID 27901495]; bis(2-chloroethyl) sulfide [PMID 19845377]; caffeine [PMID 35688186]; doxorubicin [PMID 29803840]; enzyme inhibitor [PMID 23301498]; ivermectin [PMID 32959892]; menadione [PMID 20044591]; mercury dibromide [PMID 26272509]; methylmercury chloride [PMID 28001369]; perfluorohexanesulfonic acid [PMID 25812627, 37995155]; perfluorononanoic acid [PMID 25812627]; perfluorooctane-1-sulfonic acid [PMID 25812627]; perfluorooctanoic acid [PMID 25812627]; ribonucleotide; sodium arsenite [PMID 34032870]; valproic acid [PMID 23179753, 24383497, 26272509, 28001369].